Pathway figure: This figure shows the interconnection between the intestinal and renal axis through both metabolic and immune pathways: first the metabolic pathway
Paper: Mucosal-associated invariant T cells and the gut–kidney axis: a review. Xu Zhang, et al. Clin Kidney J. 2026 Feb;19(2). PMC12865311, F4

Caption: This figure shows the interconnection between the intestinal and renal axis through both metabolic and immune pathways: first the metabolic pathway. When hypoxia leads to a change in the ecological niche of the microorganisms in the gut, this leads to an increase in the production of IL-12, IL-18, and ligands from MAIT cells, this will activate the MAIT that reside in a resting state in the kidneys, and after the activation of the MAIT cells they will secrete granzyme. When MAIT cells are activated, they will secrete granzyme and perforin, which act on the epithelial cells of renal tubules, causing them to be damaged and ultimately leading to fibrosis. Second, the immune pathway, when the abnormal environment of the intestine causes MAIT cells to be activated abnormally in large quantities, and then enter into the kidneys along with the bloodstream, these MAIT cells, on the one hand, can work together with the monocytes and dendritic cells in the kidneys and amplify the inflammation, and on the other hand, they can inhibit the medullary inflammatory cells in the kidneys, thus inhibit inflammation, and their specific functions need to be determined by their corresponding immune microenvironment
